Phenbenzamine H1-Antihistamine Action
Source: PathBank, through Pathway Commons. Organism: Homo sapiens.
The pairs below are inferred automatically from reactions and complexes. Any citations are for those, not for the pair itself.

Network:
- histamine affects HRH1 [PMID 2419744, 11238657, 12147327, 16354729, 18360087, 23333628].
- 1-phosphatidyl-1D-myo-inositol 4,5-bisphosphate is consumed under control of PLCB1 [PMID 11672421, 11752597, 15219998, 15343367, 17376402].
- 1-phosphatidyl-1D-myo-inositol 4,5-bisphosphate is used to produce 1D-myo-inositol 1,4,5-trisphosphate [PMID 7486687, 10579907, 11399424, 11672421, 11752597, 13678960 and 5 more]; 1,2-diacyl-sn-glycerol.
- PLCB1 controls production of 1D-myo-inositol 1,4,5-trisphosphate [PMID 1319997, 1328213, 1708307, 2558572, 3144974, 7683662 and 35 more]; 1,2-diacyl-sn-glycerol [PMID 1333955, 1374290, 1376928, 1599430, 1644792, 1705565 and 20 more].
- ITPR1 controls transport of the chemical calcium(2+) [PMID 1693919, 11413485, 12471263, 15545263, 16920709, 17429043 and 5 more].
- Found in complexes with one another: GNAQ, GNB1, GNG2, HRH1 [PMID 7972043, 9238069, 10518015, 15004227, 15782186, 16099817 and 3 more].
- GNAQ interacts with PLCB1 [PMID 11753430, 12193606, 16754659].
- NFKB1 interacts with PRKCB.

Genes (8): GNAQ, GNB1, GNG2, HRH1, ITPR1, NFKB1, PLCB1, PRKCB
Small molecules (5): 1,2-diacyl-sn-glycerol; 1-phosphatidyl-1D-myo-inositol 4,5-bisphosphate; 1D-myo-inositol 1,4,5-trisphosphate; calcium(2+); histamine